norlaudanosoline (Homo sapiens): relations recorded in Recon X
The pairs below are inferred automatically from reactions and complexes. Any citations are for those, not for the pair itself.

norlaudanosoline is produced from 3,4-dihydroxyphenylacetaldehyde [PMID 8891913, 10556560]; dopaminium(1+) [PMID 8891913, 10556560].
norlaudanosoline is used to produce 3,4-dihydroxyphenylacetaldehyde [PMID 8891913, 10556560]; dopaminium(1+) [PMID 8891913, 10556560].